Type: peptide

Targets:
PTH1 receptor [PTH1R] (agonist, full agonist; pIC50 7.6; human; PMID 10537121)
PTH2 receptor [PTH2R] (agonist, full agonist; pIC50 7.3; human; PMID 10537121)

Ligand: [Ile5,Trp23]PTHrP-(2-36) (human)